TACO1 (translational activator of mitochondrially encoded cytochrome c oxidase I)
Signalling relations curated in SPIKE. Organism: Homo sapiens.

- Interacts with: FTSJ1 (Y2H) [PMID 17145710, 17353931]; SAT1 (Y2H) [PMID 16189514, 17145710]